Metals, Heavy
organism not stated, Comparative Toxicogenomics Database, MeSH D019216

Metals, Heavy results in increased expression of:
- BAG3 (PMID 17187345)

Metals, Heavy results in increased expression of protein:
- MT1 (PMID 7254320)
